Text mining of the figure suggests these Homo sapiens genes: TRIO, RHO, BAP1, LAG3

Caption: Potential pharmacologic targets in metastatic uveal melanoma. Most uveal melanomas containing initiating mutation in a member of the Gαq/11pathway (GNAQ, GNA11, CYSLTR2, and PLCB4), which trigger oncogenic signaling through multiple effectors, including PKC-MEK, PI3K-AKT, and FAK-YAP. The data presented by Paradis and colleagues () identifies dual inhibition of MEK and FAK as a synergistic combination in preclinical models of uveal melanoma. Other work has shown that HDAC inhibitors may also increase the efficacy of MEK inhibitors by blocking AKT and YAP signaling (). Gαq/11 mutations result in benign melanocytic lesions unless additional genetic and genomic events occur. The mutations most strongly associated with metastasis in uveal melanoma occur in the metastasis suppressor BAP1, which are associated with extensive epigenetic and transcriptional rewiring that can be at least partly reversed by inhibition of HDAC activity. BAP1-mutant uveal melanomas are also enriched for exhausted cytotoxic T cells, alternatively activated macrophages, and other cells associated with immune dysfunction that likely contribute to metastatic competence and therapeutic resistance. LAG3 was recently shown to be a predominant checkpoint marker in uveal melanoma and its inhibition is currently the subject of a clinical trial in patients with metastatic uveal melanoma.
Paper: Therapeutic Escape in Gαq-Mutant Uveal Melanoma: It’s a FAK. J. William Harbour. Clin Cancer Res. ;27(11):2967-2969. PMC8172474, F1
Pathway figure: Therapeutic Escape in GAq-Mutant Uveal Melanoma: It’s a FAK
